A glycan

Properties:
- Mass: 706.7
- Composition: (Gal)2 (GlcN)1 (GlcNAc)1

Name of this glycan: (Gal)2 (GlcN)1 (GlcNAc)1
KEGG glycan G07458

Cross-references:
- CCSD:
- GlyTouCan: G32190QE
- JCGGDB: JCGG-STR013219
